MF101 extract
Homo sapiens, Comparative Toxicogenomics Database, MeSH C517398

MF101 extract binds to protein:
- ESR1 (PMID 17095596)

Interactions in context:
- MF101 extract promotes the reaction [CREBBP protein binds to KRT19 promoter] (PMID 17095596)
- MF101 extract binds to and affects the folding of and results in increased activity of ESR2 protein (PMID 17095596)
- MF101 extract promotes the reaction [ESR2 protein binds to KRT19 promoter] (PMID 17095596)
- MF101 extract promotes the reaction [NCOA2 protein binds to KRT19 promoter] (PMID 17095596)
